# (Gal)1 (LFuc)1 (Xyl)1
KEGG glycan G01589

[Properties]
  Mass: 458.4
  Composition: (Gal)1 (LFuc)1 (Xyl)1

[References]
  York WS et al. Structural analysis of xyloglucan oligosaccharides by 1H-n.m.r. spectroscopy and fast-atom-bombardment mass spectrometry. Carbohydr Res 200:9-31 (1990) PMID:2379217
